Organism: Escherichia coli K-12 MG1655
EC: 2.7.7.75
General function: Involved in Mo-molybdopterin cofactor biosynthetic process
Specific function: Catalyzes the adenylation of molybdopterin as part of the biosynthesis of the molybdenum-cofactor

## Reactions
Molybdopterin + Adenosine triphosphate + Hydrogen ion => Pyrophosphate + Adenylyl-molybdopterin

## Metabolites
Adenosine triphosphate; Adenylated molybdopterin; Hydrogen ion; Molybdopterin; Pyrophosphate

## Gene Ontology
Process: cellular metabolic process; coenzyme biosynthetic process; coenzyme metabolic process; cofactor metabolic process; metabolic process; Mo-molybdopterin cofactor biosynthetic process

## References
PMID 9278503, PMID 16738553, PMID 8400364, PMID 10636880, PMID 15632135, PMID 1630901

Protein: Molybdopterin adenylyltransferase (mog, b0009, UniProt P0AF03); also called MPT adenylyltransferase